RDH5
Organism: Homo sapiens
Identifier: Q92781
Protein name: Retinol dehydrogenase 5

Regulation collected from pathway and interaction resources:
1. AR (Androgen receptor) regulates transcription of RDH5 [HTRIdb; PMID 20610535]
2. Binding partners, no direction known: RGR [HPRD, SPIKE; PMID 11274198, 16189514]; RLBP1 [HPRD, SPIKE; PMID 12536149, 16189514]

Intercellular roles and location: intracellular, transmembrane